Nucleotide sugar metabolism in Homo sapiens
Subsystem of Recon3D, a genome-scale metabolic model of Homo sapiens. It holds 1 reaction and 1 gene.

reaction | equation | compartment | EC | gene rule | PMID
UDP-D-glucuronate decarboxylase, Golgi apparatus | H+ + UDP-D-glucuronate → CO2 + UDP-D-xylose | golgi apparatus | 4.1.1.35 | UXS1 | -